alpha-D-Glucosylglycogenin
KEGG compound C02687

Properties:
Formula: C16H20N2O8R2

Reactions:
UDP-glucose + Glycogenin <=> UDP + alpha-D-Glucosylglycogenin (R03681, EC 2.4.1.186)

Comment:
Generic compound in reaction hierarchy

Cross-references:
PubChem: 5656
ChEBI: 140573
